References for The One Electron Transmembrane Transfer Complex (TmcABCD) Family (TC 5.B.11)

Dörries, M., L. Wöhlbrand, M. Kube, R. Reinhardt, and R. Rabus. (2016). Genome and catabolic subproteomes of the marine, nutritionally versatile, sulfate-reducing bacterium Desulfococcus multivorans DSM 2059. BMC Genomics 17: 918.
Martins, M., C. Mourato, F.O. Morais-Silva, C. Rodrigues-Pousada, G. Voordouw, J.D. Wall, and I.A. Pereira. (2016). Electron transfer pathways of formate-driven H2 production in Desulfovibrio. Appl. Microbiol. Biotechnol. 100: 8135-8146.
Pereira, P.M., M. Teixeira, A.V. Xavier, R.O. Louro, and I.A. Pereira. (2006). The Tmc complex from Desulfovibrio vulgaris hildenborough is involved in transmembrane electron transfer from periplasmic hydrogen oxidation. Biochemistry 45: 10359-10367.